Schematic diagram illustrating intracellular signaling cascade that may mediate feedback inhibition of AT1R expression via inhibition of protein kinase G (PKG) pathway
Nitric oxide inhibits the expression of AT1 receptors in neurons. Neeru M. Sharma, et al. Am J Physiol Cell Physiol. 2012 Apr 15;302(8):C1162-C1173. PMC3330729, F12

Schematic diagram illustrating intracellular signaling cascade that may mediate feedback inhibition of AT1R expression via inhibition of protein kinase G (PKG) pathway. Nitric oxide (NO) stimulates the soluble guanylate cyclase (sGC) to generate the second messenger 3′,5′ guanosine monophosphate (cGMP) from guanosine triphosphate (GTP). The soluble cGMP activates cyclic nucleotide-dependent PKG, which leads to phosphorylation on PKG consensus sites of target proteins affecting gene transcription. On the other hand, superoxide generated by NADPH oxidase reacts with NO to form peroxynitrite radicals, which affect the expression of target genes via posttranslational modifications viz. nitration or cysteinylation. In the present study, the PKG inhibitor Rp-Br-cGMP downregulates the AT1R mRNA as well as protein levels while the peroxynitrite scavenger deforxamine (DFO) has no effect in neuronal cell line in response to SNAP treatment, suggesting that activation of PKG is the required step in the regulation of AT1R gene expression by the cGMP-dependent signaling pathway. Moreover, [Ca2+]i changes in response to ANG II are more pronounced with antisense nNOS treatment while ameliorated with nNOS upregulation using Ad.nNOS in NG108 cells.

Possible Homo sapiens genes, matched automatically to the figure's text: CYBB, NOX5, NOX3, NOS1, CYBA, NCF2, NOX1, CAT, NCF1, RAC1, NCF4, SGCB, AR, DUOX1, DUOX2, PRKG1, NOX4
